Hydrogen sulfide biosynthesis in Halalkalibacterium halodurans (strain ATCC BAA-125 / DSM 18197 / FERM 7344 / JCM 9153 / C-125) (Bacillus halodurans)

Class: Sulfur metabolism

Sub-pathway: sulfite from sulfate
Member: Adenosine 5'-phosphosulfate reductase, gene cysH (BH1486), UniProt Q9KCT3, EC 1.8.4.10
  [thioredoxin]-disulfide + sulfite + AMP + 2 H(+) = adenosine 5'-phosphosulfate + [thioredoxin]-dithiol [RHEA:21976]
  Cofactors: [4Fe-4S] cluster
  Location: Cytoplasm
  Function: Catalyzes the formation of sulfite from adenosine 5'-phosphosulfate (APS) using thioredoxin as an electron donor.
  Evidence for the pathway: by sequence model
Step 2 of 3: Probable adenylyl-sulfate kinase, gene BH1489, UniProt Q9KCT0, EC 2.7.1.25
  adenosine 5'-phosphosulfate + ATP = 3'-phosphoadenylyl sulfate + ADP + H(+) [RHEA:24152]
  Function: Catalyzes the synthesis of activated sulfate.
Step 2 of 3: Probable adenylyl-sulfate kinase, gene BH3385, UniProt Q9K7H6, EC 2.7.1.25
  adenosine 5'-phosphosulfate + ATP = 3'-phosphoadenylyl sulfate + ADP + H(+) [RHEA:24152]
  Function: Catalyzes the synthesis of activated sulfate.

Sub-pathway: hydrogen sulfide from sulfite (NADPH route)
Step 1 of 1: Sulfite reductase [NADPH] hemoprotein beta-component, gene cysI (BH0610), UniProt Q9KF75, EC 1.8.1.2
  hydrogen sulfide + 3 NADP(+) + 3 H2O = sulfite + 3 NADPH + 4 H(+) [RHEA:13801]
  Cofactors: siroheme, [4Fe-4S] cluster
  Evidence for the pathway: by sequence model
